Arsenic (part 4 of 8)
Mus musculus, Comparative Toxicogenomics Database, MeSH D001151

- [sodium arsenite results in increased abundance of Arsenic] which results in decreased expression of MVK protein (PMID 38157908)
- [sodium arsenite results in increased abundance of Arsenic] which results in decreased expression of MYH6 mRNA (PMID 33481702)
- [sodium arsenite results in increased abundance of Arsenic] which results in increased expression of MYH7 mRNA (PMID 33481702)
- GW 4064 affects the reaction [Arsenic results in decreased expression of ND4 protein] (PMID 37888683)
- [[lead chloride results in increased abundance of Lead] co-treated with [sodium arsenite results in increased abundance of Arsenic]] results in decreased expression of NEDD4 protein (PMID 32179164)
- [methylmercuric chloride co-treated with [sodium arsenite results in increased abundance of Arsenic]] results in decreased expression of NEDD4 protein (PMID 32179164)
- [Dexamethasone co-treated with Arsenic] results in increased activity of NFE2L2 protein (PMID 30114225)
- ferulic acid inhibits the reaction [[sodium arsenite results in increased abundance of Arsenic] which results in decreased expression of NFE2L2 protein] (PMID 38881217)
- NFE2L2 mRNA affects the reaction [Arsenic results in increased expression of NQO1 mRNA] (PMID 23000044)
- NFE2L2 mRNA affects the reaction [Arsenic results in increased expression of SRXN1 mRNA] (PMID 23000044)
- NFE2L2 mRNA affects the susceptibility to Arsenic (PMID 23000044)
- NFE2L2 protein affects the reaction [Arsenic results in increased expression of SIS mRNA] (PMID 36720308)
- NFE2L2 protein affects the reaction [Arsenic results in increased expression of SQSTM1 protein] (PMID 35523338)
- NFE2L2 protein affects the susceptibility to Arsenic (PMID 19786557)
- NFE2L2 results in decreased susceptibility to Arsenic (PMID 19538980)
- [[sodium arsenite results in increased abundance of Arsenic] which co-treated with biochanin A] results in increased expression of NFE2L2 mRNA (PMID 33410021)
- [[sodium arsenite results in increased abundance of Arsenic] which co-treated with Dietary Fats] results in decreased expression of NFE2L2 protein (PMID 31238026)
- [[sodium arsenite results in increased abundance of Arsenic] which co-treated with epigallocatechin gallate] results in increased expression of NFE2L2 mRNA (PMID 33410021)
- [[sodium arsenite results in increased abundance of Arsenic] which co-treated with Phloretin] results in increased expression of NFE2L2 mRNA (PMID 33410021)
- [sodium arsenite results in increased abundance of Arsenic] which results in decreased expression of NFE2L2 protein (PMID 31238026, 38881217)
- [Arsenic co-treated with Fluorides] results in increased expression of NFKBIA mRNA (PMID 38676876)
- GW 4064 inhibits the reaction [Arsenic results in decreased expression of NME1 protein] (PMID 37888683)
- [sodium arsenite results in increased abundance of Arsenic] which results in decreased expression of NOS1 protein (PMID 33481702)
- arginyl-2,'6'-dimethyltyrosyl-lysyl-phenylalaninamide inhibits the reaction [Arsenic results in increased expression of NOTCH1 mRNA] (PMID 32647881)
- Glutathione inhibits the reaction [[sodium arsenite results in increased abundance of Arsenic] which results in increased expression of NOX4 protein] (PMID 36689145)
- [sodium arsenite results in increased abundance of Arsenic] which results in increased expression of NOX4 protein (PMID 36689145)
- [sodium arsenite results in increased abundance of Arsenic] which results in increased expression of NPPA mRNA (PMID 33481702)
- [sodium arsenite results in increased abundance of Arsenic] which results in increased expression of NPPA protein (PMID 33481702)
- Arsenic promotes the reaction [Benzo(a)pyrene results in increased expression of NQO1 mRNA] (PMID 15337587)
- Arsenic promotes the reaction [Methylcholanthrene results in increased expression of NQO1 mRNA] (PMID 15337587)
- Arsenic promotes the reaction [Tetrachlorodibenzodioxin results in increased expression of NQO1 mRNA] (PMID 10972992, 15337587)
- [[sodium arsenite results in increased abundance of Arsenic] which co-treated with Dietary Fats] results in decreased expression of NQO1 mRNA (PMID 31238026)
- NR1H3 gene mutant form results in decreased susceptibility to Arsenic (PMID 25273567)
- NR1H4 protein affects the susceptibility to Arsenic (PMID 37888683)
- Arsenic inhibits the reaction [NR3C1 protein binds to RAF1 promoter] (PMID 21784148)
- Arsenic inhibits the reaction [[NR3C1 protein binds to RAF1 promoter] which results in increased expression of RAF1 mRNA] (PMID 21784148)
- Arsenic inhibits the reaction [[NR3C1 protein binds to RAF1 promoter] which results in increased expression of RAF1 protein] (PMID 21784148)
- ferulic acid inhibits the reaction [[sodium arsenite results in increased abundance of Arsenic] which results in decreased expression of OCLN protein] (PMID 38881217)
- [sodium arsenite results in increased abundance of Arsenic] which results in decreased expression of OCLN protein (PMID 38881217)
- [sodium arsenite results in increased abundance of Arsenic] which results in decreased expression of ODC1 mRNA (PMID 32045263)
- [sodium arsenite results in increased abundance of Arsenic] which results in increased expression of OGA protein (PMID 37879473)
- rhein promotes the reaction [Arsenic results in increased expression of OGG1 protein] (PMID 38723480)
- [sodium arsenite results in increased abundance of Arsenic] which results in decreased expression of PANK1 mRNA (PMID 32045263)
- GW 4064 inhibits the reaction [Arsenic results in decreased expression of PCK1 protein] (PMID 37888683)
- [sodium arsenite results in increased abundance of Arsenic] which affects the expression of PDGFRA protein (PMID 38310360)
- [sodium arsenite results in increased abundance of Arsenic] which results in decreased expression of PDGFRA mRNA (PMID 35378173)
- [Cadmium co-treated with Arsenic co-treated with Mercury co-treated with Diclofenac co-treated with flumequine] results in increased expression of PFKL mRNA (PMID 38945390)
- [[lead acetate results in increased abundance of Lead] co-treated with [sodium arsenite results in increased abundance of Arsenic]] results in decreased expression of PFKL mRNA (PMID 38157908)
- [[lead acetate results in increased abundance of Lead] co-treated with [sodium arsenite results in increased abundance of Arsenic]] results in decreased expression of PFKL protein (PMID 38157908)
- Sodium Selenite inhibits the reaction [[Cadmium co-treated with Arsenic co-treated with Mercury co-treated with Diclofenac co-treated with flumequine] results in increased expression of PFKL mRNA] (PMID 38945390)
- [[lead acetate results in increased abundance of Lead] co-treated with [sodium arsenite results in increased abundance of Arsenic]] results in decreased expression of PFKM mRNA (PMID 38157908)
- [[lead acetate results in increased abundance of Lead] co-treated with [sodium arsenite results in increased abundance of Arsenic]] results in decreased expression of PFKM protein (PMID 38157908)
- [lead acetate results in increased abundance of Lead] promotes the reaction [[sodium arsenite results in increased abundance of Arsenic] which results in decreased expression of PGK1 mRNA] (PMID 38157908)
- [lead acetate results in increased abundance of Lead] promotes the reaction [[sodium arsenite results in increased abundance of Arsenic] which results in decreased expression of PGK1 protein] (PMID 38157908)
- [sodium arsenite results in increased abundance of Arsenic] which results in decreased expression of PGK1 mRNA (PMID 38157908)
- [sodium arsenite results in increased abundance of Arsenic] which results in decreased expression of PGK1 protein (PMID 38157908)
- [[lead acetate results in increased abundance of Lead] co-treated with [sodium arsenite results in increased abundance of Arsenic]] results in decreased expression of PGM1 mRNA (PMID 38157908)
- [[lead acetate results in increased abundance of Lead] co-treated with [sodium arsenite results in increased abundance of Arsenic]] results in decreased expression of PGM1 protein (PMID 38157908)
- [sodium arsenite results in increased abundance of Arsenic] which results in decreased expression of PHOSPHO1 mRNA (PMID 32045263)
- [Cadmium co-treated with Arsenic co-treated with Mercury co-treated with Diclofenac co-treated with flumequine] results in decreased expression of PKLR mRNA (PMID 38945390)
- Sodium Selenite promotes the reaction [[Cadmium co-treated with Arsenic co-treated with Mercury co-treated with Diclofenac co-treated with flumequine] results in decreased expression of PKLR mRNA] (PMID 38945390)
- [sodium arsenite results in increased abundance of Arsenic] which results in decreased expression of PLCB2 mRNA (PMID 32045263)
- [sodium arsenite results in increased abundance of Arsenic] which results in decreased expression of PLCD4 mRNA (PMID 32045263)
- [sodium arsenite results in increased abundance of Arsenic] which results in decreased expression of PPARGC1A protein (PMID 32045263)
- [sodium arsenite results in increased abundance of Arsenic] which results in increased secretion of PRKDC protein (PMID 37527016)
- [Arsenic co-treated with Cadmium co-treated with Lead] results in decreased expression of RAD51C mRNA (PMID 31769258)
- [Arsenic co-treated with Cadmium co-treated with Lead] results in decreased expression of RAD51C protein (PMID 31769258)
- [sodium arsenite results in increased abundance of Arsenic] which results in increased expression of RCAN1 mRNA (PMID 33481702)
- [sodium arsenite results in increased abundance of Arsenic] which results in increased secretion of RDX protein (PMID 37527016)
- ferulic acid inhibits the reaction [[sodium arsenite results in increased abundance of Arsenic] which results in increased phosphorylation of RELA protein] (PMID 38881217)
- [sodium arsenite results in increased abundance of Arsenic] inhibits the reaction [Lipopolysaccharides results in increased expression of RELA protein] (PMID 33049506)
- [sodium arsenite results in increased abundance of Arsenic] which results in decreased expression of RELA protein (PMID 33049506)
- [sodium arsenite results in increased abundance of Arsenic] which results in increased phosphorylation of RELA protein (PMID 38881217)
- Curcumin inhibits the reaction [[sodium arsenite results in increased abundance of Arsenic] which results in decreased expression of RORC mRNA] (PMID 39750044)
- [sodium arsenite results in increased abundance of Arsenic] which results in decreased expression of RORC mRNA (PMID 33148380, 39750044)
- [sodium arsenite results in increased abundance of Arsenic] which results in increased expression of RORC mRNA (PMID 30889423)
- [sodium arsenite results in increased abundance of Arsenic] which results in decreased secretion of SACS protein (PMID 37527016)
- [sodium arsenite results in increased abundance of Arsenic] which results in decreased expression of SCD2 mRNA (PMID 32045263)
- GW 4064 affects the reaction [Arsenic results in decreased expression of SERPINA1E protein] (PMID 37888683)
- [sodium arsenite results in increased abundance of Arsenic] which results in increased secretion of SERPINB1A protein (PMID 37527016)
- [Arsenic co-treated with Fluorides] results in decreased expression of SLC1A2 protein (PMID 37482551)
- [Arsenic co-treated with Fluorides] results in increased expression of SLC1A4 protein (PMID 38676876)
- Metformin inhibits the reaction [[sodium arsenate results in increased abundance of Arsenic] which results in increased expression of SLC25A20 mRNA] (PMID 37759824)
- Resveratrol inhibits the reaction [[sodium arsenate results in increased abundance of Arsenic] which results in increased expression of SLC25A20 mRNA] (PMID 37759824)
- [sodium arsenate results in increased abundance of Arsenic] which results in increased expression of SLC25A20 mRNA (PMID 37759824)
- [[lead acetate results in increased abundance of Lead] co-treated with [sodium arsenite results in increased abundance of Arsenic]] results in decreased expression of SLC2A1 mRNA (PMID 38157908)
- Metformin inhibits the reaction [[sodium arsenate results in increased abundance of Arsenic] which results in increased expression of SLC2A2 mRNA] (PMID 37759824)
- Resveratrol inhibits the reaction [[sodium arsenate results in increased abundance of Arsenic] which results in increased expression of SLC2A2 mRNA] (PMID 37759824)
- [sodium arsenate results in increased abundance of Arsenic] which results in increased expression of SLC2A2 mRNA (PMID 37759824)
- GW 4064 inhibits the reaction [Arsenic results in decreased expression of SLC38A3 protein] (PMID 37888683)
- salvianolic acid A inhibits the reaction [[sodium arsenite results in increased abundance of Arsenic] which results in decreased expression of SLC40A1 protein] (PMID 37879473)
- [sodium arsenite results in increased abundance of Arsenic] which results in decreased expression of SLC40A1 protein (PMID 37879473)
- [Arsenic co-treated with Fluorides] results in decreased expression of SLC7A11 protein (PMID 37482551)
- [sodium arsenite results in increased abundance of Arsenic] which results in decreased expression of SLC7A2 mRNA (PMID 32045263)
- [Cadmium co-treated with Arsenic co-treated with Mercury co-treated with Diclofenac co-treated with flumequine] results in decreased expression of SLCO1A1 mRNA (PMID 38945390)
- [Sodium Selenite co-treated with Cadmium co-treated with Arsenic co-treated with Mercury co-treated with Diclofenac co-treated with flumequine] results in decreased expression of SLCO1A1 mRNA (PMID 38945390)
- [sodium arsenite results in increased abundance of Arsenic] which results in decreased secretion of SMARCC2 protein (PMID 37527016)
- [sodium arsenite results in increased abundance of Arsenic] which results in decreased expression of SNAP25 protein (PMID 35777461)
- [[lead chloride results in increased abundance of Lead] co-treated with [sodium arsenite results in increased abundance of Arsenic]] results in increased expression of SNRNP70 protein (PMID 32179164)
- GW 4064 affects the reaction [Arsenic results in decreased expression of SNRPD1 protein] (PMID 37888683)
- [Cadmium co-treated with Arsenic co-treated with Mercury co-treated with Diclofenac co-treated with flumequine] results in decreased expression of SOD1 mRNA (PMID 38945390)
- Sodium Selenite promotes the reaction [[Cadmium co-treated with Arsenic co-treated with Mercury co-treated with Diclofenac co-treated with flumequine] results in decreased expression of SOD1 mRNA] (PMID 38945390)
- [[sodium arsenite results in increased abundance of Arsenic] which co-treated with Dietary Fats] results in decreased expression of SOD2 mRNA (PMID 31238026)
- [[sodium arsenite results in increased abundance of Arsenic] which co-treated with Dietary Fats] results in decreased expression of SOD2 protein (PMID 31238026)
- [[sodium arsenite results in increased abundance of Arsenic] which co-treated with Dietary Fats] results in increased expression of SOD2 protein (PMID 31238026)
- [[lead chloride results in increased abundance of Lead] co-treated with [sodium arsenite results in increased abundance of Arsenic]] results in increased expression of SP1 protein (PMID 32179164)
- [methylmercuric chloride co-treated with [sodium arsenite results in increased abundance of Arsenic]] results in increased expression of SP1 protein (PMID 32179164)
- [Cadmium co-treated with Arsenic co-treated with Mercury co-treated with Diclofenac co-treated with flumequine] results in increased expression of SREBF2 mRNA (PMID 38945390)
- Sodium Selenite inhibits the reaction [[Cadmium co-treated with Arsenic co-treated with Mercury co-treated with Diclofenac co-treated with flumequine] results in increased expression of SREBF2 mRNA] (PMID 38945390)
- [sodium arsenite results in increased abundance of Arsenic] which results in decreased expression of ST3GAL5 mRNA (PMID 32045263)
- Curcumin inhibits the reaction [[sodium arsenite results in increased abundance of Arsenic] which results in increased phosphorylation of STAT3 protein] (PMID 39750044)
- [sodium arsenite results in increased abundance of Arsenic] which results in increased phosphorylation of STAT3 protein (PMID 39750044)
- Arsenic results in decreased phosphorylation of and results in decreased activity of STK11 protein (PMID 20439172)
- [[sodium arsenite results in increased abundance of Arsenic] which co-treated with Benzo(a)pyrene] results in increased expression of SUV39H1 protein (PMID 32062438)
- SUZ12 protein results in increased susceptibility to Arsenic (PMID 22843710)
- [sodium arsenite results in increased abundance of Arsenic] which results in decreased expression of TBX21 mRNA (PMID 33148380)
- [sodium arsenite results in increased abundance of Arsenic] which results in increased expression of TBX21 mRNA (PMID 30889423)
- [Arsenic co-treated with Fluorides] results in decreased expression of TFAM protein (PMID 38676876)
- [sodium arsenite results in increased abundance of Arsenic] which results in decreased expression of TGFB1 mRNA (PMID 33148380)
- Curcumin inhibits the reaction [[sodium arsenite results in increased abundance of Arsenic] which results in decreased expression of TJP1 protein] (PMID 39750044)
- ferulic acid inhibits the reaction [[sodium arsenite results in increased abundance of Arsenic] which results in decreased expression of TJP1 protein] (PMID 38881217)
- [sodium arsenite results in increased abundance of Arsenic] which results in decreased expression of TJP1 protein (PMID 38881217, 39750044)
- [sodium arsenite results in increased abundance of Arsenic] which results in decreased secretion of TNC protein (PMID 37527016)
- Arsenic results in increased expression of and results in increased secretion of TNF protein (PMID 39098089)
- Minocycline inhibits the reaction [[sodium arsenite results in increased abundance of Arsenic] which results in increased secretion of TNF protein] (PMID 35351628)
- [sodium arsenite results in increased abundance of Arsenic] inhibits the reaction [Lipopolysaccharides results in increased expression of TNF mRNA] (PMID 33049506)
- [sodium arsenite results in increased abundance of Arsenic] inhibits the reaction [Lipopolysaccharides results in increased secretion of TNF protein] (PMID 33049506)
- [[sodium arsenite results in increased abundance of Arsenic] which co-treated with Dietary Fats] results in increased expression of TNF protein (PMID 31238026)
- [sodium arsenite results in increased abundance of Arsenic] which results in increased expression of TNF mRNA (PMID 35777461)
- [sodium arsenite results in increased abundance of Arsenic] which results in increased expression of TNF protein (PMID 31238026, 32226249)
- [sodium arsenite results in increased abundance of Arsenic] which results in increased secretion of TNF protein (PMID 34952004, 35351628, 35777461)
- zinc protoporphyrin inhibits the reaction [[sodium arsenite results in increased abundance of Arsenic] inhibits the reaction [Lipopolysaccharides results in increased expression of TNF mRNA]] (PMID 33049506)
- zinc protoporphyrin inhibits the reaction [[sodium arsenite results in increased abundance of Arsenic] inhibits the reaction [Lipopolysaccharides results in increased secretion of TNF protein]] (PMID 33049506)
- [sodium arsenite results in increased abundance of Arsenic] which results in decreased expression of TOMM20 protein (PMID 32045263)
- Minocycline inhibits the reaction [[sodium arsenite results in increased abundance of Arsenic] which results in increased expression of TREM2 mRNA] (PMID 35351628)
- [sodium arsenite results in increased abundance of Arsenic] which results in increased expression of TREM2 mRNA (PMID 35351628, 35777461)
- [Arsenic co-treated with Fluorides] results in increased expression of TRP53 protein (PMID 38676876)
- [sodium arsenite results in increased abundance of Arsenic] promotes the reaction [[Sodium Fluoride results in increased abundance of Fluorides] which results in increased expression of TRP53 mRNA] (PMID 35714946)
- [sodium arsenite results in increased abundance of Arsenic] which results in increased expression of TRP53 mRNA (PMID 35714946)
- [Sodium Fluoride results in increased abundance of Fluorides] promotes the reaction [[sodium arsenite results in increased abundance of Arsenic] which results in increased expression of TRP53 mRNA] (PMID 35714946)
- [[lead chloride results in increased abundance of Lead] co-treated with [sodium arsenite results in increased abundance of Arsenic]] results in increased expression of UBA1 protein (PMID 32179164)
- [[lead chloride results in increased abundance of Lead] co-treated with [sodium arsenite results in increased abundance of Arsenic]] results in increased expression of UCHL3 protein (PMID 32179164)
- [methylmercuric chloride co-treated with [sodium arsenite results in increased abundance of Arsenic]] results in increased expression of UCHL3 protein (PMID 32179164)
- [sodium arsenite results in increased abundance of Arsenic] which results in decreased expression of UCP1 mRNA (PMID 32045263)
- [sodium arsenite results in increased abundance of Arsenic] which results in decreased expression of UQCR10 mRNA (PMID 32045263)
- [sodium arsenite results in increased abundance of Arsenic] which results in decreased phosphorylation of VASP protein (PMID 33481702)
- [sodium arsenite results in increased abundance of Arsenic] which results in increased secretion of VCP protein (PMID 37527016)
- [lead acetate results in increased abundance of Lead] inhibits the reaction [[sodium arsenite results in increased abundance of Arsenic] which results in increased expression of WNT11 mRNA] (PMID 38157908)
- [lead acetate results in increased abundance of Lead] inhibits the reaction [[sodium arsenite results in increased abundance of Arsenic] which results in increased expression of WNT11 protein] (PMID 38157908)
- [sodium arsenite results in increased abundance of Arsenic] which results in increased expression of WNT11 mRNA (PMID 38157908)
- [sodium arsenite results in increased abundance of Arsenic] which results in increased expression of WNT11 protein (PMID 38157908)
- [lead acetate results in increased abundance of Lead] inhibits the reaction [[sodium arsenite results in increased abundance of Arsenic] which results in increased expression of WNT8A mRNA] (PMID 38157908)
- [sodium arsenite results in increased abundance of Arsenic] which results in increased expression of WNT8A mRNA (PMID 38157908)
- Glutathione inhibits the reaction [[sodium arsenite results in increased abundance of Arsenic] which results in decreased expression of XIAP protein] (PMID 36689145)
- [sodium arsenite results in increased abundance of Arsenic] which results in decreased expression of XIAP protein (PMID 36689145)
- Arsenic results in increased expression of and results in decreased phosphorylation of YAP1 protein (PMID 23942117)
- [sodium arsenite results in increased abundance of Arsenic] which results in increased secretion of YWHAB protein (PMID 37527016)
- [sodium arsenite results in increased abundance of Arsenic] which results in increased secretion of YWHAH protein (PMID 37527016)

Effects on cell and tissue processes:
- Arsenic affects adenosine metabolic process, in Serum (PMID 37888683)
- [Arsenic affects adenosine metabolic process] which results in decreased abundance of Adenosine, in Serum (PMID 37888683)
- GW 4064 inhibits the reaction [[Arsenic affects adenosine metabolic process] which results in decreased abundance of Adenosine], in Serum (PMID 37888683)
- Arsenic results in increased adipose tissue development, in Adipose Tissue (PMID 39098089)
- [sodium arsenite results in increased abundance of Arsenic] which results in increased adipose tissue development, in Adipose Tissue, White (PMID 32045263)
- [sodium arsenite results in increased abundance of Arsenic] which results in decreased aerobic respiration, in Body Regions (PMID 32045263)
- Arsenic affects amine metabolic process, in Serum (PMID 37888683)
- [Arsenic affects amine metabolic process] which results in increased abundance of 3-methylbutyrylcarnitine, in Serum (PMID 37888683)
- GW 4064 inhibits the reaction [[Arsenic affects amine metabolic process] which results in increased abundance of 3-methylbutyrylcarnitine], in Serum (PMID 37888683)
- [sodium arsenate results in increased abundance of Arsenic] which affects amine metabolic process, in Serum (PMID 37759824)
- [[sodium arsenate results in increased abundance of Arsenic] which affects amine metabolic process] which affects the abundance of Carnitine, in Serum (PMID 37759824)
- [[sodium arsenate results in increased abundance of Arsenic] which affects amine metabolic process] which affects the abundance of phytosphingosine, in Serum (PMID 37759824)
- Arsenic affects amino acid metabolic process, in Serum (PMID 37888683)
- [Arsenic affects amino acid metabolic process] which results in decreased abundance of N-carbamoyl-beta-alanine, in Serum (PMID 37888683)
- [Arsenic affects amino acid metabolic process] which results in increased abundance of glycocyamine, in Serum (PMID 37888683)
- [Arsenic affects amino acid metabolic process] which results in increased abundance of N-acetylalanine analog, in Serum (PMID 37888683)
- [Arsenic affects amino acid metabolic process] which results in increased abundance of N-acetyltyrosine, in Serum (PMID 37888683)
- [Arsenic affects amino acid metabolic process] which results in increased abundance of Pantothenic Acid, in Serum (PMID 37888683)
- [Arsenic affects amino acid metabolic process] which results in increased abundance of phenylacetylglutamine, in Serum (PMID 37888683)
- [Arsenic affects amino acid metabolic process] which results in increased abundance of phenylacetylglycine, in Serum (PMID 37888683)
- [Arsenic affects amino acid metabolic process] which results in increased abundance of Tyrosine, in Serum (PMID 37888683)
- GW 4064 affects the reaction [[Arsenic affects amino acid metabolic process] which results in increased abundance of phenylacetylglutamine], in Serum (PMID 37888683)
- GW 4064 affects the reaction [[Arsenic affects amino acid metabolic process] which results in increased abundance of phenylacetylglycine], in Serum (PMID 37888683)
- GW 4064 inhibits the reaction [[Arsenic affects amino acid metabolic process] which results in decreased abundance of N-carbamoyl-beta-alanine], in Serum (PMID 37888683)
- GW 4064 inhibits the reaction [[Arsenic affects amino acid metabolic process] which results in increased abundance of glycocyamine], in Serum (PMID 37888683)
- GW 4064 inhibits the reaction [[Arsenic affects amino acid metabolic process] which results in increased abundance of N-acetylalanine analog], in Serum (PMID 37888683)
- GW 4064 inhibits the reaction [[Arsenic affects amino acid metabolic process] which results in increased abundance of N-acetyltyrosine], in Serum (PMID 37888683)
- GW 4064 inhibits the reaction [[Arsenic affects amino acid metabolic process] which results in increased abundance of Pantothenic Acid], in Serum (PMID 37888683)
- GW 4064 inhibits the reaction [[Arsenic affects amino acid metabolic process] which results in increased abundance of Tyrosine], in Serum (PMID 37888683)
- Metformin inhibits the reaction [[[sodium arsenate results in increased abundance of Arsenic] which affects amino acid metabolic process] which results in decreased abundance of Arginine], in Plasma (PMID 37759824)
